Organism: Pelobacter propionicus (strain DSM 2379 / NBRC 103807 / OttBd1)

Sub-pathway: protoheme from protoporphyrin-IX
Step 1 of 1: Ferrochelatase, gene hemH (Ppro_2715), UniProt A1ASJ7, EC 4.98.1.1
  heme b + 2 H(+) = protoporphyrin IX + Fe(2+) [RHEA:22584]
  Location: Cytoplasm
  Function: Catalyzes the ferrous insertion into protoporphyrin IX.
  Evidence for the pathway: by sequence model

Pathway: protoheme biosynthesis (porphyrin-containing compound metabolism) in Pelobacter propionicus (strain DSM 2379 / NBRC 103807 / OttBd1).
